Organism: Rhizobium etli (strain CIAT 652)

Member: GTP 3',8-cyclase, gene moaA (RHECIAT_CH0002485), UniProt B3PQ08, EC 4.1.99.22
  GTP + AH2 + S-adenosyl-L-methionine = (8S)-3',8-cyclo-7,8-dihydroguanosine 5'-triphosphate + 5'-deoxyadenosine + L-methionine + A + H(+) [RHEA:49576]
  Cofactors: [4Fe-4S] cluster
  Function: Catalyzes the cyclization of GTP to (8S)-3',8-cyclo-7,8-dihydroguanosine 5'-triphosphate.
  Evidence for the pathway: by sequence model

Pathway: molybdopterin biosynthesis (cofactor biosynthesis) in Rhizobium etli (strain CIAT 652).
